Reaction: UDP (MNXM1102128) + H(+) (MNXM1) + isovitexin 2''-O-arabinoside (MNXM727232) = UDP-beta-L-arabinopyranose (MNXM1108369) + isovitexin (MNXM732874)
Mass and charge balanced.
Compounds:
- UDP (MNXM1102128; chebi:58223), C9H11N2O12P2, charge -3, SMILES O=C1C=CN([C@@H]2O[C@H](COP(=O)([O-])OP(=O)([O-])[O-])[C@@H](O)[C@H]2O)C(=O)N1
- H(+) (MNXM1; mnx:PROTON), H, charge 1, SMILES [H+]
- isovitexin 2''-O-arabinoside (MNXM727232; metacycM:CPD-18156), C26H27O14, charge -1, SMILES O=C1C=C(C2=CC=C(O)C=C2)OC2=C1C(O)=C([C@@H]1O[C@H](CO)[C@@H](O)[C@H](O)[C@H]1O[C@@H]1CO[C@@H](O)[C@@H](O)[C@@H]1O)C([O-])=C2
- UDP-beta-L-arabinopyranose (MNXM1108369; chebi:61457), C14H20N2O16P2, charge -2, SMILES O=C1C=CN([C@@H]2O[C@H](COP(=O)([O-])OP(=O)([O-])O[C@H]3OC[C@H](O)[C@H](O)[C@H]3O)[C@@H](O)[C@H]2O)C(=O)N1
- isovitexin (MNXM732874; chebi:58447), C21H19O10, charge -1, SMILES O=C1C=C(C2=CC=C(O)C=C2)OC2=C1C(O)=C([C@@H]1O[C@H](CO)[C@@H](O)[C@H](O)[C@H]1O)C([O-])=C2

The same reaction in each source database:
- MetaCyc: isovitexin + UDP-L-arabinose => isovitexin 2''-O-arabinoside + UDP + H+
- ModelSEED: Isovitexin + UDP-L-ARABINOSE = UDP + isovitexin 2''-O-arabinoside

Names: isovitexin 2''-O-arabinosyltransferase
EC numbers: 2.4.1
Source identifiers: MetaCyc RXN-16838, ModelSEED rxn47204
MetaNetX MNXR143972
